Curated chemical-gene interactions, Comparative Toxicogenomics Database
Organism: Micropterus salmoides

The compound affects the expression of mRNA:
- GPX1A, IL10, KEAP1B, NFE2L2A, SOD1, SOD2, TGFB1A (PMID 33848913)

The compound results in increased expression of mRNA:
- CASP3A, CAT, TNFA (PMID 33848913)

The compound results in decreased expression of mRNA:
- BCL2B (PMID 33848913)

The compound affects the expression of protein:
- CASP3A (PMID 33848913)

The compound results in decreased activity of protein:
- CAT (PMID 33848913)

Interactions in context:
- Curcumin inhibits the reaction [the compound results in decreased expression of BCL2B mRNA] (PMID 33848913)
- Curcumin affects the reaction [the compound affects the expression of CASP3A protein] (PMID 33848913)
- Curcumin inhibits the reaction [the compound results in increased expression of CASP3A mRNA] (PMID 33848913)
- Curcumin affects the reaction [the compound results in increased expression of CAT mRNA] (PMID 33848913)
- Curcumin inhibits the reaction [the compound results in decreased activity of CAT protein] (PMID 33848913)
- Curcumin affects the reaction [the compound affects the expression of GPX1A mRNA] (PMID 33848913)
- Curcumin affects the reaction [the compound affects the expression of IL10 mRNA] (PMID 33848913)
- Curcumin affects the reaction [the compound affects the expression of KEAP1B mRNA] (PMID 33848913)
- Curcumin affects the reaction [the compound affects the expression of NFE2L2A mRNA] (PMID 33848913)
- Curcumin affects the reaction [the compound affects the expression of SOD1 mRNA] (PMID 33848913)
- Curcumin affects the reaction [the compound affects the expression of SOD2 mRNA] (PMID 33848913)
- Curcumin affects the reaction [the compound affects the expression of TGFB1A mRNA] (PMID 33848913)
- Curcumin inhibits the reaction [the compound results in increased expression of TNFA mRNA] (PMID 33848913)

Effects on cell and tissue processes:
- the compound affects acid phosphatase activity, in Gills (PMID 33848913)
- the compound affects acid phosphatase activity, in Intestines (PMID 33848913)
- the compound affects acid phosphatase activity, in Liver (PMID 33848913)
- Curcumin affects the reaction [the compound affects acid phosphatase activity], in Gills (PMID 33848913)
- Curcumin affects the reaction [the compound affects acid phosphatase activity], in Intestines (PMID 33848913)
- Curcumin affects the reaction [the compound affects acid phosphatase activity], in Liver (PMID 33848913)
- the compound affects adult feeding behavior (PMID 33848913)
- the compound affects adult locomotory behavior, in Body Regions (PMID 33848913)
- the compound affects alkaline phosphatase activity, in Intestines (PMID 33848913)
- the compound results in decreased alkaline phosphatase activity, in Gills (PMID 33848913)
- the compound results in decreased alkaline phosphatase activity, in Liver (PMID 33848913)
- Curcumin inhibits the reaction [the compound affects alkaline phosphatase activity], in Intestines (PMID 33848913)
- Curcumin inhibits the reaction [the compound results in decreased alkaline phosphatase activity], in Gills (PMID 33848913)
- Curcumin inhibits the reaction [the compound results in decreased alkaline phosphatase activity], in Liver (PMID 33848913)
- the compound results in increased cell population proliferation, in Epithelial Cells (PMID 33848913)
- the compound affects glutathione peroxidase activity, in Gills (PMID 33848913)
- the compound affects glutathione peroxidase activity, in Intestines (PMID 33848913)
- the compound results in decreased glutathione peroxidase activity, in Liver (PMID 33848913)
- Curcumin inhibits the reaction [the compound affects glutathione peroxidase activity], in Gills (PMID 33848913)
- Curcumin inhibits the reaction [the compound affects glutathione peroxidase activity], in Intestines (PMID 33848913)
- Curcumin inhibits the reaction [the compound results in decreased glutathione peroxidase activity], in Liver (PMID 33848913)
- the compound results in increased inflammatory response, in Intestines (PMID 33848913)
- the compound affects lipid catabolic process, in Liver (PMID 33848913)
- the compound affects lipid catabolic process, in Gills (PMID 33848913)
- the compound affects lipid catabolic process, in Intestines (PMID 33848913)
- [the compound affects lipid catabolic process] which results in increased abundance of Malondialdehyde, in Liver (PMID 33848913)
- [the compound affects lipid catabolic process] which results in increased abundance of Malondialdehyde, in Gills (PMID 33848913)
- [the compound affects lipid catabolic process] which results in increased abundance of Malondialdehyde, in Intestines (PMID 33848913)
- Curcumin inhibits the reaction [[the compound affects lipid catabolic process] which results in increased abundance of Malondialdehyde], in Gills (PMID 33848913)
- Curcumin inhibits the reaction [[the compound affects lipid catabolic process] which results in increased abundance of Malondialdehyde], in Intestines (PMID 33848913)
- Curcumin inhibits the reaction [[the compound affects lipid catabolic process] which results in increased abundance of Malondialdehyde], in Liver (PMID 33848913)
- the compound affects superoxide dismutase activity, in Liver (PMID 33848913)
- the compound results in increased superoxide dismutase activity, in Gills (PMID 33848913)
- the compound results in increased superoxide dismutase activity, in Intestines (PMID 33848913)
- Curcumin affects the reaction [the compound affects superoxide dismutase activity], in Liver (PMID 33848913)
- Curcumin affects the reaction [the compound results in increased superoxide dismutase activity], in Gills (PMID 33848913)
- Curcumin inhibits the reaction [the compound results in increased superoxide dismutase activity], in Intestines (PMID 33848913)
- the compound affects swimming behavior, in Body Regions (PMID 33848913)

Compound: Chlorpyrifos (MeSH D004390)
